Relations of Homo sapiens ITCH in NCI Pathway Interaction Database, through Pathway Commons
These relations were computed from reaction records, so a cited paper may support only one of the underlying steps.

ITCH changes the state of TP63 [PMID 16908849, 18806757].